Regulon: PA3398 regulon
Species: Pseudomonas aeruginosa PAO1
Database: Abasy Atlas
Regulator gene: transcriptional regulator

Activated targets (1):
- fpr (PA3397), ferredoxin-NADP reductase: strong evidence

Repressed targets (1):
- PA3398, transcriptional regulator: strong evidence
